Reaction: S-adenosyl-L-methionine + General-Protein-Substrates = General-Methyl-Protein-Substrates
Not balanced or not checked.

The same reaction in each source database:
- ModelSEED: S-Adenosyl-L-methionine + General-Protein-Substrates = General-Methyl-Protein-Substrates

Names: RXN0-5194.c
EC numbers: 2.1.1.-
Source identifiers: ModelSEED rxn26136
MetaNetX MNXR177685
